Text mining of the figure suggests these Homo sapiens genes: CCNE1, CDKN2A, CHEK1, CCND1, CDK4, MDM2, CDK6, CDKN1A, E2F3, TP53, RB1, CDK2

Caption: Genes that drive growth or cancer progression are shown in green. Genes that are tumor suppressors and act to prevent growth or progression are shown in red. Beneath each gene symbol, the number on the left indicates the frequency of inactivating (red) or activating (green) mutation, the number on the right indicates the frequency of copy number loss (red) or amplification (green). Classes of inhibitors and their targets are shown with blunt arrows indicating the components they inhibit.A. Cell cycle. B. PI3K-AKT-mTOR pathway. C. RTK-RAS-ERK pathway (asterisk indicates not erlotinib).
Paper: Invasive Bladder Cancer: Genomic Insights and Therapeutic Promise. Jaegil Kim, et al. Clin Cancer Res. ;21(20):4514-4524. PMC4610178, F4a
Pathway figure: Invasive Bladder Cancer: Genomic Insights and Therapeutic Promise
